UBE2H (ubiquitin-conjugating enzyme E2H)
Signalling relations curated in SPIKE. Organism: Homo sapiens.

Interacts with: H2AC18 (IP) [PMID 16189514]